Flagellar centriole;Nucleoplasm
Organism: Homo sapiens
Source: HPA subcellular, main location

Members (5):
- ATOH7, CETN1, CETN2, CFAP43, STK33